Organism: Roseiflexus sp. (strain RS-1)

Member: 2-succinyl-5-enolpyruvyl-6-hydroxy-3-cyclohexene-1-carboxylate synthase, gene menD (RoseRS_0025), UniProt A5UPB5, EC 2.2.1.9
  isochorismate + 2-oxoglutarate + H(+) = 5-enolpyruvoyl-6-hydroxy-2-succinyl-cyclohex-3-ene-1-carboxylate + CO2 [RHEA:25593]
  Cofactors: Mg(2+), Mn(2+), thiamine diphosphate
  Evidence for the pathway: by sequence model

Sub-pathway: menaquinol from 1,4-dihydroxy-2-naphthoate
Step 2 of 2: Demethylmenaquinone methyltransferase, gene menG (RoseRS_2185), UniProt A5UVB2, EC 2.1.1.163
  a 2-demethylmenaquinol + S-adenosyl-L-methionine = a menaquinol + S-adenosyl-L-homocysteine + H(+) [RHEA:42640]
  Evidence for the pathway: by sequence model

Pathway: menaquinone biosynthesis (quinol/quinone metabolism) in Roseiflexus sp. (strain RS-1).
